# NGB
Organism: Homo sapiens
Identifier: Q9NPG2
Protein name: Neuroglobin

Regulation collected from pathway and interaction resources:
CREB1 (Cyclic AMP-responsive element-binding protein 1) induces transcription of NGB [ExTRI, NTNU.Curated; PMID 23182882]
EGR1 (Early growth response protein 1) induces transcription of NGB [ExTRI, NTNU.Curated; PMID 22239089]
Binding partners, no direction known: FLOT1 [HPRD, SPIKE; PMID 15120622, 16189514]; GNAI1 [HPRD, SPIKE; PMID 12860983, 16189514]; GNAI2 [HPRD, SPIKE; PMID 12860983, 16189514]; GNAO1 [HPRD, SPIKE; PMID 12860983, 16189514]; IHO1 [HuRI, IntAct; PMID 25416956, 32296183]; TDO2 [HuRI, IntAct; PMID 25416956, 32296183]; VAC14 [HuRI, IntAct; PMID 25416956, 32296183]

Intercellular roles and location: intracellular